Organism: Gallus gallus

Steps:

(1) TLR21homodimer binds to DNA
Reaction: Unmethylated CpG DNA [endosome] + 2 TLR21 (RCJMB04_21a21) [endosome membrane] => TLR21 bound to unmethylated CpG DNA [endosome membrane]
Chicken TLR21 was shown to respond to both bacterial chromosomal DNA and synthetic CpG DNA.
Where:
  TLR21 bound to unmethylated CpG DNA = complex of Unmethylated CpG DNA, TLR21 homodimer
  TLR21 homodimer = complex of 2 TLR21 (RCJMB04_21a21)
Evidence (PubMed): 19573927, 20498358
Leads on, in another pathway, to: Activated TLR7 or 21 recruits MyD88

Genes (sub-pathways included) (41): CHUK, DUSP14, DUSP16, DUSP3, DUSP4, DUSP5, DUSP8, ENSGALP00000020155, JUN, MAP2K2, MAP2K4, MAP3K7, MAP3K7IP3, MAPK10, MAPK12, MAPK13, MAPK14, MAPK3, MAPK8, MAPK9, MAPKAPK2, MAPKAPK3, MKP1, MKP3, MYD88, NFKB1, NFKBIA, RCJMB04_15c17, RCJMB04_17b10, RCJMB04_18i8, RCJMB04_19d10, RCJMB04_21a21, RCJMB04_25f21, RCJMB04_29d24, RCJMB04_29g15, RCJMB04_8f10, RELA, RPS27A, TRAF6, UBA52, UBB

Pathway: TLR21 cascade
Reactome R-GGA-451531; GO: toll-like receptor 21 signaling pathway (GO:0035682)

Parent pathway: Toll-like receptors (TLR) cascades
Child pathways:
- MyD88-dependent cascade initiated on endosome membrane

Chickens express TLR21 which is absent in human; chTLR21 has orthologs in fish and frog genomes and shows similarity with murine TLR13. Cloning and expression analysis revealed that the TLR21 gene encodes a protein of 972 amino acids residues. The protein was predicted to contain an extracellular domain containing 27 leucine rich regions (LRR), a single trans membrane region and cytoplasmic TIR domain, thus resembling the protein architecture of TLR family members.
It has been reported that despite the low similarity in amino acid sequence, chTLR21 senses DNA and acts as a functional homologue of mammalian TLR9.(Keestra et al. 2010). Confocal microscopy located chTLR21 in the endoplasmic reticulum. Besides, inhibition of the chTLR21-mediated response by bafilomycin A (Brownlie R et al 2009) or chloroquine(Keestra AM et al 2010) suggested that endosomal maturation is required for the receptor activation, as is the case for mammalian TLR9.
A direct structural orthologue to mammalian TLR9 is absent in the chicken genome.
Evidence (PubMed): 19573927, 21095203, 12873704, 20498358